Organism: Streptomyces coelicolor (strain ATCC BAA-471 / A3(2) / M145)

Member: Phosphoenolpyruvate carboxykinase [GTP], gene pckG (SCO4979), UniProt Q93JL5, EC 4.1.1.32
  oxaloacetate + GTP = phosphoenolpyruvate + GDP + CO2 [RHEA:10388]
  Cofactors: Mn(2+)
  Location: Cytoplasm
  Evidence for the pathway: by sequence model
Member: Glucose-6-phosphate isomerase 1, gene pgi1 (SCO6659), UniProt O88015, EC 5.3.1.9
  alpha-D-glucose 6-phosphate = beta-D-fructose 6-phosphate [RHEA:11816]
  Location: Cytoplasm
  Function: Catalyzes the reversible isomerization of glucose-6-phosphate to fructose-6-phosphate.
  Evidence for the pathway: by sequence model
Member: Glucose-6-phosphate isomerase 2, gene pgi2 (SCO1942), UniProt Q9Z523, EC 5.3.1.9
  alpha-D-glucose 6-phosphate = beta-D-fructose 6-phosphate [RHEA:11816]
  Location: Cytoplasm
  Evidence for the pathway: by sequence model
Member: L-serine dehydratase, gene sdaA (SCO5469), UniProt O86564, EC 4.3.1.17
  L-serine = pyruvate + NH4(+) [RHEA:19169]
  Cofactors: [4Fe-4S] cluster
Member: Triosephosphate isomerase, gene tpiA (SCO1945), UniProt Q9Z520, EC 5.3.1.1
  D-glyceraldehyde 3-phosphate = dihydroxyacetone phosphate [RHEA:18585] PMID:26206330
  Location: Cytoplasm
  Function: Involved in the gluconeogenesis. Catalyzes stereospecifically the conversion of dihydroxyacetone phosphate (DHAP) to D-glyceraldehyde-3-phosphate (G3P).
  Evidence for the pathway: by sequence model

Pathway: gluconeogenesis (carbohydrate biosynthesis) in Streptomyces coelicolor (strain ATCC BAA-471 / A3(2) / M145).
